Organism: Homo sapiens
Type: enzyme
General function: Involved in protein kinase activity
Domains: Pkinase (PF00069)

## Associated metabolites
Adenosine triphosphate; ADP

## Gene Ontology
Function: catalytic activity; protein kinase activity; protein serine/threonine kinase activity; atp binding; adenyl ribonucleotide binding; adenyl nucleotide binding; purine nucleoside binding; nucleoside binding; kinase activity; transferase activity, transferring phosphorus-containing groups; transferase activity; binding
Process: protein amino acid phosphorylation; phosphorylation; phosphate metabolic process; phosphorus metabolic process; cellular metabolic process; metabolic process

Protein: Serine/threonine kinase 24 (STE20 homolog, yeast) (gene STK24, UniProt Q5U0E6, HMDBP09495, locus 13q31.2-q32.3); also called SubName: Serine/threonine kinase 24 (STE20 homolog, yeast), isoform CRA_c